# 3,5,3'-Triiodothyropyruvate
KEGG compound C03832
Also called: 3-[4-(4-Hydroxy-3-iodophenoxy)-3,5-diiodophenyl]-2-oxopropanoate

## Properties
Formula: C15H9I3O5
Exact mass: 649.7584
Mol weight: 649.9424

## Reactions
Triiodothyronine + 2-Oxoglutarate <=> 3,5,3'-Triiodothyropyruvate + L-Glutamate (R03952, EC 2.6.1.26)

## Cross-references
PubChem: 6574
ChEBI: 18184
3DMET: B00643
NIKKAJI: J2.749.547H
